# References for The Photosynthetic Reaction Center (PRC) Family (TC 3.E.2)

Beck, J., J.N. Lohscheider, S. Albert, U. Andersson, K.W. Mendgen, M.C. Rojas-Stütz, I. Adamska, and D. Funck. (2017). Small One-Helix Proteins Are Essential for Photosynthesis in Arabidopsis. Front Plant Sci 8: 7.
Bracun, L., A. Yamagata, B.M. Christianson, M. Shirouzu, and L.N. Liu. (2023). Cryo-EM structure of a monomeric RC-LH1-PufX supercomplex with high-carotenoid content from Rhodobacter capsulatus. Structure. [Epub: Ahead of Print]
Bryant, D.A., A.M. Costas, J.A. Maresca, A.G. Chew, C.G. Klatt, M.M. Bateson, L.J. Tallon, J. Hostetler, W.C. Nelson, J.F. Heidelberg, and D.M. Ward. (2007). Candidatus Chloracidobacterium thermophilum: an aerobic phototrophic Acidobacterium. Science. 317: 523-526.
Bryant, D.A., and N.U. Frigaard. (2006). Prokaryotic photosynthesis and phototrophy illuminated. Trends Microbiol. 14: 488-496.
Cereda, A., A. Hitchcock, M.D. Symes, L. Cronin, T.S. Bibby, and A.K. Jones. (2014). A bioelectrochemical approach to characterize extracellular electron transfer by Synechocystis sp. PCC6803. PLoS One 9: e91484.
Choo, P., J.A. Forsman, L. Hui, E.P. Khaing, T.C. Summerfield, and J.J. Eaton-Rye. (2021). The PsbJ protein is required for photosystem II activity in centers lacking the PsbO and PsbV lumenal subunits. Photosynth Res. [Epub: Ahead of Print]
Cogdell, R.J., N.W. Isaacs, T.D. Howard, K. McLuskey, N.J. Fraser, and S.M. Prince. (1999). How photosynthetic bacteria harvest solar energy. J. Bacteriol. 181: 3869-3879.
Deisenhofer, J. and H. Michel. (1989). The photosynthetic reaction centre from the purple bacterium Rhodopseudomonas viridis. EMBO J. 8: 2149-2170.
Deisenhofer, J. and H. Michel. (1991). High-resolution structures of photosynthetic reaction centers. Annu. Rev. Biophys. Biophys. Chem. 20: 247-266.
Fadeeva, M., D. Klaiman, I. Caspy, and N. Nelson. (2023). Structure of Photosystem II Reveals Protective Mechanisms against Environmental Stress. Cells 12:.
Feher, G., M.L. Paddock, S.H. Rongey, and M.Y. Okamura. (1992). Proton transfer pathways in photosynthetic reaction centers studied by site-directed mutagenesis. In Membrane Proteins: Structures, Interactions and Models, Vol. 125, Proc. 25th Jerusalem Symposium on Quantum Chemistry and Biochemistry (Pullman, G, J. Jortner and B. Pullman, Eds.). Kluwer Academic Publishers, Dordrecht, The Netherlands, pp. 1-15.
Golbeck, J.H. (1993). Shared thematic elements in photochemical reaction centers. Proc. Natl. Acad. Sci. U.S.A. 90: 1642-1646.
Harrold, J.W., Jr, K. Woronowicz, J.L. Lamptey, J. Awong, J. Baird, A. Moshar, M. Vittadello, P.G. Falkowski, and R.A. Niederman. (2013). Functional interfacing of Rhodospirillum rubrum chromatophores to a conducting support for capture and conversion of solar energy. J Phys Chem B 117: 11249-11259.
Jordan, P., P. Fromme, H.T. Witt, O. Klukas, W. Saenger, and N. Krauss. (2001). Three-dimensional structure of cyanobacterial photosystem I at 2.5 Å resolution. Nature 411: 909-917.
Kamada, S., Y. Nakajima, and J.R. Shen. (2023). Structural insights into the action mechanisms of artificial electron acceptors in photosystem II. J. Biol. Chem. 299: 104839.
Kaur, D., U. Khaniya, Y. Zhang, and M.R. Gunner. (2021). Protein Motifs for Proton Transfers That Build the Transmembrane Proton Gradient. Front Chem 9: 660954.
Keller, S., J.T. Beatty, M. Paddock, J. Breton, and W. Leibl. (2001). Effect of metal binding on electrogenic proton transfer associated with reduction of the secondary electron acceptor (QB) in Rhodobacter sphaeroides chromatophores. Biochemistry 40: 429-439.
Khatypov, R.A., A.M. Khristin, T.Y. Fufina, and V.A. Shuvalov. (2017). An Alternative Pathway of Light-Induced Transmembrane Electron Transfer in Photosynthetic Reaction Centers of Rhodobacter sphaeroides. Biochemistry (Mosc) 82: 692-697.
Knox, P.P., E.P. Lukashev, B.N. Korvatovskii, N.K. Seifullina, S.N. Goryachev, E.S. Allakhverdiev, and V.Z. Paschenko. (2022). Effect of Dipyridamole on Membrane Energization and Energy Transfer in Chromatophores of Rba. sphaeroides. Biochemistry (Mosc) 87: 1138-1148.
Loll, B., J. Kern, W. Saenger, A. Zouni, and J. Biesiadka. (2005). Towards complete cofactor arrangement in the 3.0 Å resolution structure of photosystem II. Nature 438: 1040-1044.
Lu, Y. (2016). Identification and Roles of Photosystem II Assembly, Stability, and Repair Factors in Arabidopsis. Front Plant Sci 7: 168.
Melkozernov, A.N., J. Barber, and R.E. Blankenship. (2006). Light harvesting in photosystem I supercomplexes. Biochemistry 45: 331-345.
Miksovska, J., M. Schiffer, D.K. Hanson, and P. Sebban. (1999). Proton uptake by bacterial reaction centers: the protein complex responds in a similar manner to the reduction of either quinone acceptor. Proc. Natl. Acad. Sci. USA 96: 14348-14353.
Murray, J.W. and J. Barber. (2007). Structural characteristics of channels and pathways in photosystem II including the identification of an oxygen channel. J Struct Biol 159: 228-237.
Ohad, I., C. Dal Bosco, R.G. Herrmann, and J. Meurer. (2004). Photosystem II proteins PsbL and PsbJ regulate electron flow to the plastoquinone pool. Biochemistry 43: 2297-2308.
Okamura, M.Y. and G. Feher. (1992). Proton transfer in reaction centers from photosynthetic bacteria. Annu. Rev. Biochem. 61: 861-896.
Qian P., Papiz MZ., Jackson PJ., Brindley AA., Ng IW., Olsen JD., Dickman MJ., Bullough PA. and Hunter CN. (2013). Three-dimensional structure of the Rhodobacter sphaeroides RC-LH1-PufX complex: dimerization and quinone channels promoted by PufX. Biochemistry. 52(43):7575-85.
Qian, P., D.J. Swainsbury, T.I. Croll, J.H. Salisbury, E.C. Martin, P.J. Jackson, A. Hitchcock, P. Castro-Hartmann, K. Sader, and C.N. Hunter. (2021). Cryo-EM structure of the Rhodobacter sphaeroides RC-LH1 core monomer complex at 2.5 Å. Biochem. J. [Epub: Ahead of Print]
Qin, X., M. Suga, T. Kuang, and J.R. Shen. (2015). Photosynthesis. Structural basis for energy transfer pathways in the plant PSI-LHCI supercomplex. Science 348: 989-995.
Rochaix, J.D. and R. Bassi. (2019). LHC-like proteins involved in stress responses and biogenesis/repair of the photosynthetic apparatus. Biochem. J. 476: 581-593.
Sadekar, S., J. Raymond, and R.E. Blankenship. (2006). Conservation of distantly related membrane proteins: photosynthetic reaction centers share a common structural core. Mol Biol Evol 23: 2001-2007.
Santana-Sánchez, A., L. Nikkanen, E. Werner, G. Tóth, M. Ermakova, S. Kosourov, J. Walter, M. He, E.M. Aro, and Y. Allahverdiyeva. (2023). Flv3A facilitates O photoreduction and affects H photoproduction independently of Flv1A in diazotrophic Anabaena filaments. New Phytol 237: 126-139.
Sarcina, M., N. Bouzovitis, and C.W. Mullineaux. (2006). Mobilization of photosystem II induced by intense red light in the Cyanobacterium Synechococcus sp PCC7942. Plant Cell 18: 457-464.
Schubert, W.D., O. Klukas, W. Saenger, H.T. Witt, P. Fromme, and N. Krauss. (1998). A common ancestor for oxygenic and anoxygenic photosynthetic systems: a comparison based on the structural model of photosystem I. J. Mol. Biol. 280: 297-314.
Shen, J.R. (2015). The Structure of Photosystem II and the Mechanism of Water Oxidation in Photosynthesis. Annu Rev Plant Biol 66: 23-48.
Suga, M., F. Akita, K. Yamashita, Y. Nakajima, G. Ueno, H. Li, T. Yamane, K. Hirata, Y. Umena, S. Yonekura, L.J. Yu, H. Murakami, T. Nomura, T. Kimura, M. Kubo, S. Baba, T. Kumasaka, K. Tono, M. Yabashi, H. Isobe, K. Yamaguchi, M. Yamamoto, H. Ago, and J.R. Shen. (2019). An oxyl/oxo mechanism for oxygen-oxygen coupling in PSII revealed by an x-ray free-electron laser. Science 366: 334-338.
Sukhova, E., D. Ratnitsyna, E. Gromova, and V. Sukhov. (2022). Development of Two-Dimensional Model of Photosynthesis in Plant Leaves and Analysis of Induction of Spatial Heterogeneity of CO Assimilation Rate under Action of Excess Light and Drought. Plants (Basel) 11:.
Tandori, J., P. Sebban, H. Michel, and L. Baciou. (1999). The Rhodobacter sphaeroides reaction centers, mutation of proline L209 to aromatic residues in the vicinity of a water channel alters the dynamic coupling between electron and proton transfer processes. Biochemistry 38: 13179-13187.
Thwaites, O., B.M. Christianson, A.J. Cowan, F. Jäckel, L.N. Liu, and A.M. Gardner. (2023). Unravelling the Roles of Integral Polypeptides in Excitation Energy Transfer of Photosynthetic RC-LH1 Supercomplexes. J Phys Chem B 127: 7283-7290.
Vasilev, C., D.J.K. Swainsbury, M.L. Cartron, E.C. Martin, S. Kumar, J.K. Hobbs, M.P. Johnson, A. Hitchcock, and C.N. Hunter. (2021). FRET measurement of cytochrome bc and reaction centre complex proximity in live Rhodobacter sphaeroides cells. Biochim. Biophys. Acta. Bioenerg 1863: 148508. [Epub: Ahead of Print]
Wei, R.J., U. Khaniya, J. Mao, J. Liu, V.S. Batista, and M.R. Gunner. (2023). Tools for analyzing protonation states and for tracing proton transfer pathways with examples from the Rb. sphaeroides photosynthetic reaction centers. Photosynth Res 156: 101-112.
Xie, H., A. Lyratzakis, R. Khera, M. Koutantou, S. Welsch, H. Michel, and G. Tsiotis. (2023). Cryo-EM structure of the whole photosynthetic reaction center apparatus from the green sulfur bacterium. Proc. Natl. Acad. Sci. USA 120: e2216734120.
Xin, J., Y. Shi, X. Zhang, X. Yuan, Y. Xin, H. He, J. Shen, R.E. Blankenship, and X. Xu. (2023). Carotenoid assembly regulates quinone diffusion and the reaction center-light harvesting complex architecture. Elife 12:.